Organism: Homo sapiens

Subunits
AP-1 complex subunit beta-1 (AP1B1, UniProt Q10567). Subunit of clathrin-associated adaptor protein complex 1 that plays a role in protein sorting in the late-Golgi/trans-Golgi network (TGN) and/or endosomes. The AP complexes mediate both the recruitment of clathrin to membranes and the recognition of sorting signals within the cytosolic tails of transmembrane cargo molecules.
AP-1 complex subunit gamma-1 (AP1G1, UniProt O43747). Subunit of clathrin-associated adaptor protein complex 1 that plays a role in protein sorting in the late-Golgi/trans-Golgi network (TGN) and/or endosomes. The AP complexes mediate both the recruitment of clathrin to membranes and the recognition of sorting signals within the cytosolic tails of transmembrane cargo molecules.
AP-1 complex subunit gamma-like 2 (AP1G2, UniProt O75843). May function in protein sorting in late endosomes or multivesucular bodies (MVBs). Involved in MVB-assisted maturation of hepatitis B virus (HBV).
AP-1 complex subunit mu-1 (AP1M1, UniProt Q9BXS5). Subunit of clathrin-associated adaptor protein complex 1 that plays a role in protein sorting in the trans-Golgi network (TGN) and endosomes. The AP complexes mediate the recruitment of clathrin to membranes and the recognition of sorting signals within the cytosolic tails of transmembrane cargo molecules.
AP-1 complex subunit mu-2 (AP1M2, UniProt Q9Y6Q5). Subunit of clathrin-associated adaptor protein complex 1 that plays a role in protein sorting in the trans-Golgi network (TGN) and endosomes. The AP complexes mediate the recruitment of clathrin to membranes and the recognition of sorting signals within the cytosolic tails of transmembrane cargo molecules.
AP-1 complex subunit sigma-1A (AP1S1, UniProt P61966). Subunit of clathrin-associated adaptor protein complex 1 that plays a role in protein sorting in the late-Golgi/trans-Golgi network (TGN) and/or endosomes. The AP complexes mediate both the recruitment of clathrin to membranes and the recognition of sorting signals within the cytosolic tails of transmembrane cargo molecules.
AP-1 complex subunit sigma-2 (AP1S2, UniProt P56377). Subunit of clathrin-associated adaptor protein complex 1 that plays a role in protein sorting in the late-Golgi/trans-Golgi network (TGN) and/or endosomes. The AP complexes mediate both the recruitment of clathrin to membranes and the recognition of sorting signals within the cytosolic tails of transmembrane cargo molecules.
AP-1 complex subunit sigma-3 (AP1S3, UniProt Q96PC3). Subunit of clathrin-associated adaptor protein complex 1 that plays a role in protein sorting in the late-Golgi/trans-Golgi network (TGN) and/or endosomes. The AP complexes mediate both the recruitment of clathrin to membranes and the recognition of sorting signals within the cytosolic tails of transmembrane cargo molecules. Involved in TLR3 trafficking (PubMed:24791904).
AP-1 complex-associated regulatory protein (AP1AR, UniProt Q63HQ0). Necessary for adaptor protein complex 1 (AP-1)-dependent transport between the trans-Golgi network and endosomes. Regulates the membrane association of AP1G1/gamma1-adaptin, one of the subunits of the AP-1 adaptor complex. The direct interaction with AP1G1/gamma1-adaptin attenuates the release of the AP-1 complex from membranes. Regulates endosomal membrane traffic via association with AP-1 and KIF5B thus linking kinesin-based plus-end-directed microtubular transport to AP-1-dependent membrane traffic. May act as effector of AP-1 in calcium-induced endo-lysosome secretion. Inhibits Arp2/3 complex function; negatively regulates cell spreading, size and motility via intracellular sequestration of the Arp2/3 complex.

Enzyme or complex: Gamma-BAR-AP1 complex